MNXR182740: TrnRxn_cpd30720

Reaction: nickel chloride hexahydrate [side 1] = nickel chloride hexahydrate [side 2]
Mass and charge balanced. Transport between compartments.
Compounds:
- nickel chloride hexahydrate (MNXM158719; chebi:53542), H12Cl2NiO6, charge 0, SMILES [Cl-].[Cl-].[H]O[H].[H]O[H].[H]O[H].[H]O[H].[H]O[H].[H]O[H].[Ni+2]

The same reaction in each source database:
- ModelSEED rxn39132 (TrnRxn_cpd30720): Nickel (II) chloride hexahydrate [inside] = Nickel (II) chloride hexahydrate [outside]
